MAG (myelin associated glycoprotein)
Signalling relations curated in SPIKE. Organism: Homo sapiens.

Upstream: SOX10 activates (+) MAG by transcription regulation [Jones 2007, PMID 18634568]
Interacts with: FYN (IP) [PMID 16713569]; MBP (IP) [PMID 16713569]; PRNP (IP) [PMID 16713569]